Organism: Homo sapiens

Regulation collected from pathway and interaction resources:
- STAT6 (Signal transducer and activator of transcription 6) regulates transcription of [this gene product] [PAZAR; PMID 21828071]
- Binding partners, no direction known: [this gene product] [HINT, HPRD; PMID 14656720]; ASPA [HINT, HuRI, InnateDB, IntAct; PMID 25910212, 25416956, 32296183]; GORASP2 [HuRI, IntAct; PMID 21516116, 25416956, 29892012, 31515488, 32296183]; PMM2 [HINT, HuRI, IntAct; PMID 26871637, 25416956, 32296183]

Intercellular roles and location: intracellular, plasma membrane

Target: ACY3
Identifier: Q96HD9
Protein name: N-acyl-aromatic-L-amino acid amidohydrolase (carboxylate-forming)